Ligand: compound 11d [DOI: 10.1039/c0md00194e]
Type: synthetic organic

Targets:
CDC42 binding protein kinase alpha [CDC42BPA] (inhibitor, inhibition; pIC50 7.1; human)
Rho associated coiled-coil containing protein kinase 2 [ROCK2] (inhibitor, inhibition; pIC50 9.0; human)